Pathway figure: Antiviral activities of Dicers(A) Domain architectures of Dicers from Drosophila melanogaster and Caenorhabditis elegans, and human
Paper: Helicases in antiviral immunity: dual properties as sensors and effectors. Sadeem Ahmad, et al. Trends Biochem Sci. ;40(10):576-585. PMC4584414, F2
Text mining of the figure suggests these Homo sapiens genes: DICER1, TRAF1, TRAF2, TRAF3, TRAF4, TRAF5, TRAF6, TRAF7, SCPEP1, YWHAE, ZNF598, ELSPBP1, NPC2

Caption: Antiviral activities of Dicers(A) Domain architectures of Dicers from Drosophila melanogaster and Caenorhabditis elegans, and human. Dicer-1 has the truncated Hel1 (indicated by X), thus lacking the functional helicase property.(B) Antiviral activities of Drosophila Dicer-2. Dicer-2 functions as an antiviral effector molecule by cleaving viral dsRNA upon recognition. At the same time, it functions as a PRR-like sensor by having the cleavage product, siRNA, act as a signal to activate the downstream effector, RISC, for gene silencing and the TRAF-Rel2 signaling pathway for expression of Vago. Vago is then secreted and systemically spread to uninfected cells to establish the antiviral response.
